# NUP35
Organism: Homo sapiens

Complexes listed under this subunit:
- NUP35 x2 [PDB; PDB:8ozb, PDB:4lir]